YNCB0005C (SGD:S000006574)
GO-CAM causal activity model. Organism: Saccharomyces cerevisiae S288C.

Annotated activities:
- YNCB0005C acts in translational elongation [curator inference: PMID 9023104]
- YNCB0005C acts in regulation of translation in response to stress [direct assay: PMID 27609601]
- YNCB0005C has ribosome binding [direct assay: PMID 27609601]
- YNCB0005C has translation repressor activity [direct assay: PMID 27609601]
- YNCB0005C has triplet codon-amino acid adaptor activity [match to sequence model: PMID 9023104]
Other statements:
- YNCB0005C (located in cytosol) [curator inference: PMID 9023104]